Automatic matches of the figure's words to Homo sapiens gene names (unchecked): WNT3A, WNT1, DKK1, LRP6, LRP5, APC, GSK3B, CTNNB1, DNAJB6, MSX1

Caption: The HSP40 family member, DNAJB6a (MRJ), prevents tumor formation through inhibition of the Wnt pathway. Upon Wnt protein ligands like Wnt8, Wnt1 and Wnt3a binding to the cell surface receptor complex of Frizzled and LRP5/6, cytoplasmic β-catenin is stabilized followed by nuclear translocation. In the nucleus, β-catenin binds its cofactor TCF/LEF (T-cell factor/lymphocyte enhancer factor) leading to transcription of specific target genes such as osteopontin and muscle segment homebox 1 (MSX1) ultimately promoting cancer growth and metastasis, through induction of epithelial mesenchymal transition (EMT). DNAJB6a reverses the EMT and inhibits this pathway by activating GSK3β. DNAJB6 is chaperone for a multiprotein complex containing another chaperone HSP70 and PP2A, a phosphatase that activates glycogen synthase kinase 3 β (GSK3β) by dephosphorylation. Active GSK3β in turn promotes β-catenin proteosomal degradation forming a complex with adenomatous polyposis coli (APC) gene product, casein kinase 1α (CK1α) and a scaffolding protein Axin, ultimately inhibiting the tumor growth and metastasis. DNAJB6 mediated β-catenin degradation is therefore also responsible for downregulation of β-catenin-dependent transcription of MSX1, which in turn is a repressor of dickkopf 1 homologue (DKK1) transcription, a secreted Wnt signaling inhibitor. Thus, reduced MSX1 expression upregulates DKK1 expression establishing a feed-forward repression loop to check on Wnt/β-catenin signaling.
Paper: Targeting Heat Shock Proteins in Cancer: A Promising Therapeutic Approach. Suman Chatterjee, et al. Int J Mol Sci. 2017 Sep;18(9):1978. PMC5618627, F3
Pathway figure: HSP40 family member, DNAJB6a (MRJ), prevents tumor formation through inhibition of the Wnt pathway
